Level of organisation: Molecular
Organ: embryo
Component: process blood circulation (GO:0008015), object blood (UBERON:0000178), action decreased
Component: object capillary plexus (UBERON:0035753), action abnormal
Upstream events: Impairment, Endothelial network
Downstream events: Increased, Developmental Defects

Name: Insufficiency, Vascular
Key event 298, AOP-Wiki

Part of:
- Disruption of VEGFR Signaling Leading to Developmental Defects (AOP 43, as key event)

How it works:
Embryonic blood vessels form in a reproducible pattern that interfaces with other embryonic structures and tissues [Hogan et al. 2004]. Many human diseases, including stroke, retinopathy, and cancer, are associated with the vascular biology, including endothelial cells and pericytes that establish the blood-brain barrier and control cerebrovascular exchanges [Bautch and James, 2009; Eichmann and Thomas, 2013; Saili et al. 2017]. Functionally, blood vessel morphogenesis is critical for providing oxygen, nutrients and molecular signals to developing tissues [Maltepe et al. 1997; Vargesson, 2003; Chung and Ferrara, 2011; Eshkar-Oren et al. 2015]. The developing vascular network is shaped into a hierarchical system of arteries and veins, through progressive effects on blood vessel arborization (microvasculature) and pruning (angio-adaptation) [Jin et al. 2017]. The former is morpho-regulatory whereas the reshaping is influenced by regional changes in blood flow and local metabolic demands [Tran et al. 2007]. Evidence supports the ability of physiological parameters such as oxygen and glucose concentrations to affect the expression of genes critical for developmental angiogenesis [Maltepe and Simon, 1998]. Growth in tissue mass during organogenesis is thought to lead to the formation of hypoxic/nutrient-deprived cells. The subsequent activation of sensors such as HIF-1 [Xia et al. 2009; Oladipupo et al. 2011; Li et al. 2018] and ARNT [Maltepe et al. 1997; Abbott and Buckalew, 2000] that rapidly trans-activate the expression of genes such as VEGF that drive angiogenesis.
While mammalian embryos become sensitive to hypoxia during early organogenesis, the small size of zebrafish embryos renders this species less vulnerable to hypoxia than vertebrate counterparts; however, the genetic control of microvascular development is conserved among vertebrate species as evidenced by hypoxia-responsive signaling (HIF-1) via local oxygen-sensing gradients in the zebrafish, chick and mouse embryo [Hogan et al. 2004; Liu et al. 2017; Gerri et al. 2017]. The neural tube, for example, provides vascular patterning signals that direct formation of the perineural vascular plexus (PNVP) that encompasses the neural tube at mid-gestation [Hogan et al. 2004]. This process is temporally and spatially associated with Vegfa expression as the neural tube signal through VEGFR-2. Mesodermal VEGFR-2 expression is localized to the lateral portion of the somite and later to sclerotomal cells surrounding the neural tube under the positive control of BMP4 signaling and negative control by Noggin, a BMP4 antagonist [Nimmagadda et al. 2005]. Reciprocal signaling between VEGF-induced endothelial cells and neuroprogenitor cells enhanced formation of the brain neurovascular unit [Vissapragada et al. 2014]. In transgenic zebrafish embryos, the VEGFR-2 antagonist, Vatalanib produced a direct concentration-dependent progression of impaired intersegmental vessel (ISV) outgrowth in early embryos, increased rates of malformed hatched larva, and reduced survival in juvenile cohorts [Tal et al. 2014]. These data show that disruption in the early embryo has a lasting impact on advanced life stages.
Another key cell sensing activity is the recruitment of macrophage (microglia?) cells that secrete pro-angiogenic cytokines and proteases, remodeling the extracellular matrix (ECM) and providing survival and guidance cues to endothelial cells [Gerri et al. 2017]. Macrophages play crucial roles at each step of the angiogenic cycle, from sprouting to maturation and remodelling of the vascular plexus through angiopoietin-TIE2 signaling [Du Cheyne et al. 2020], which is known to synergize with the VEGF-pathway during developmental angiogenesis [Li et al. 2014]. A seminal study showed that loss of immature blood vessels is the primary cause of Thalidomide-induced teratogenesis in the chick embryo, where anti-angiogenic but not anti-inflammatory analogues of Thalidomide induced limb reduction defects. Outgrowth and remodeling of more mature blood vessels delayed, whereas newly formed angiogenic vessels were lost prior to limb dysmorphogenesis and altered patterns of gene expression [Therapontos et al. 2009; Vargesson, 2015]. Vascular insufficiency is likely important in human embryos where the window of vulnerability to Thalidomide-induced phocomelia precedes full establishment of the adult arterial pattern by the 8th week of gestation [Hootnick et al. 2016; Hootnick et al. 2017; Vargesson and Hootnick, 2017].
As such, a chemical’s potential to disrupt vascular patterning and/or remodeling during organogenesis can have profound effects on many systems, including: early limb development [Beedie et al. 2016a, 2016b, 2017 and 2020]; neurovascular development [Hogan et al. 2004; Hallene et al. 2006; Bautch and James, 2009; Eichman and Thomas, 2013; Vissapragada et al. 2014; Fiorentino et al. 2016; Uwamori et al. 2017; Huang, 2020]; and utero-placental development [Abbott and Buckalew, 2000; Douglas et al. 2009; Rutland et al. 2009; Chen, 2014; Araujo et al. 2021].

How it is measured or detected:
Complex functional assays such as the rat aortic explant assay, rat whole embryo culture, and the zebrafish embryotoxicity along with transcriptomic signatures provide a tiered approach to evaluate HTS signatures and their taxonomic implications for conserved pathways to prioritize further in vivo testing studies [Ellis-Hutchings et al. 2017].
Zebrafish reporter assays: Blood flow begins in the zebrafish embryo at ∼24 h postfertilization. Shortly after this, the angiogenic vessels that perfuse the trunk of the embryo (intersegmental vessels) sprout from the vasculogenic vessels [Tran et al. 2007]. These effects can be visualized in automated, quantitative screening assays using transgenic zebrafish expressing green fluorescent protein (GFP) under the control of the vascular endothelial growth factor receptor (VEGFR) Vegfr2 promoter that restricts reporter gene expression to developing blood vessels. Phenotypic readouts have been used to screen and validate anti-angiogenic compounds [Tran et al. 2007; Yano et al. 2012; Yozzo et al. 2013; Tal et al. 2014; McCollum et al. 2017]. Live-cell imaging has been used to quantitatively detect the trajectory dynamics of vascular patterning [Clendenon et al. 2013; Shirinfard et al. 2013] and confocal cell imaging has been used to develop a quantitative assay capable of detecting relatively subtle changes (~8%) in relative to controls during chemical exposure [Tal et al. 2017].
ToxCast: A study evaluated two anti-angiogenic agents, 5HPP-33, a synthetic Thalidomide analog [Noguchi et al. 2005] and TNP-470, a synthetic Fumagillan analog [Ingber et al. 1990] across the ToxCast HTS assay platform and anchored the results to complex in vitro functional assays: the rat aortic explant assay, rat whole embryo culture, and zebrafish embryotoxicity [Saili et al. 2019]. Both compounds disrupted angiogenesis and embryogenesis in the functional assays, with differences in potency and adverse effects. 5HPP-33 was embryolethal, whereas TNP-470 produced caudal defects at low concentrations [Ellis-Hutchings et al. 2017]. Anti-angiogenic modes of action are known for 5HPP-33, which blocks tubulin polymerization inhibition [Yeh et al. 2000; Inatsuki et al. 2005; Kizaki et al. 2008; Rashid et al. 2015); and TNP-470, a methionine aminopeptidase II (MetAP2) inhibition, through non-canonical Wnt inhibition of endothelial proliferation [Ingber et al. 1990]. Transcriptomic profiles of exposed embryos pathways unique to each and in common to both, strongest being the TP53 pathway [Saili et al. 2019]. In mouse, TNP-470 reduced fetal intraocular microvasculature and induced microphthalmia, either directly or via effects on placental morphology [Rutland et al. 2009].
Computational models: Critical pathways for developmental angiogenesis and potential disruptions have critical signal-response systems embedded in three types of receptors that play key roles in a number of morphoregulatory processes: receptor tyrosine kinases (e.g., growth factor-signaling), G-protein coupled receptors (e.g., chemokine signaling), and GPI-anchored receptors (e.g., uPAR system). Computational approaches have been used to predict vascular insufficiency for potential vascular disrupting chemicals (pVDCs) that are developmental toxicants or non-toxicants [Kleinstreuer et al. 2011; Knudsen and Kleinstreuer, 2011]. This has been applied to the ToxCast inventory to rank order over a thousand chemicals for validation testing [McCollum et al. 2017; Tal et al. 2017; Saili et al. 2019; Zurlinden et al. 2020].

Taxonomic applicability:
Complex functional assays such as the rat aortic explant assay (AEA), rat whole embryo culture (WEC), and the zebrafish embryotoxicity (ZET) along with transcriptomic signatures provide a tiered approach to evaluate HTS signatures and their taxonomic implications for conserved pathways to prioritize further in vivo testing studies [Ellis-Hutchings et al. 2017].

References:
Abbott, B. D. and Buckalew, A. R. (2000). Placental defects in arnt-knockout conceptus correlate with localized decreases in vegf-r2, ang-1, and tie-2. Developmental dynamics : an official publication of the American Association of Anatomists 219, 526-538. doi:10.1002/1097-0177(2000)9999:9999<::AID-DVDY1080>3.0.CO;2-N. PMID:11084652
Araujo Júnior, E., Zamarian, A. C., Caetano, A. C. et al. (2021). Physiopathology of late-onset fetal growth restriction. Minerva obstetrics and gynecology 73, 392-408. doi:10.23736/S2724-606X.21.04771-7. PMID:33876907
Bautch, V. L. and James, J. M. (2009). Neurovascular development: The beginning of a beautiful friendship. Cell adhesion & migration 3, 199-204. doi:10.4161/cam.3.2.8397. PMID:19363295
Beedie, S. L., Mahony, C., Walker, H. M. et al. (2016). Shared mechanism of teratogenicity of anti-angiogenic drugs identified in the chicken embryo model. Scientific reports 6, 30038-30038. doi:10.1038/srep30038. PMID:27443489
Beedie, S. L., Rore, H. M., Barnett, S. et al. (2016). In vivo screening and discovery of novel candidate thalidomide analogs in the zebrafish embryo and chicken embryo model systems. Oncotarget 7, 33237-33245. doi:10.18632/oncotarget.8909. PMID:27120781
Beedie, S. L., Diamond, A. J., Fraga, L. R. et al. (2017). Vertebrate embryos as tools for anti-angiogenic drug screening and function. Reproductive toxicology (Elmsford, N.Y.) 70, 49-59. doi:10.1016/j.reprotox.2016.11.013. PMID:27888069
Beedie, S. L., Huang, P. A., Harris, E. M. et al. (2020). Role of cereblon in angiogenesis and in mediating the antiangiogenic activity of immunomodulatory drugs. FASEB journal : official publication of the Federation of American Societies for Experimental Biology 34, 11395-11404. doi:10.1096/fj.201903060RR. PMID:32677118
Chen, D. B. and Zheng, J. (2014). Regulation of placental angiogenesis. Microcirculation (New York, N.Y. : 1994) 21, 15-25. doi:10.1111/micc.12093. PMID:23981199
Chung, A. S. and Ferrara, N. (2011). Developmental and pathological angiogenesis. Annual review of cell and developmental biology 27, 563-584. doi:10.1146/annurev-cellbio-092910-154002. PMID:21756109
Douglas, N. C., Tang, H., Gomez, R. et al. (2009). Vascular endothelial growth factor receptor 2 (vegfr-2) functions to promote uterine decidual angiogenesis during early pregnancy in the mouse. Endocrinology 150, 3845-3854. doi:10.1210/en.2008-1207. PMID:19406950
Du Cheyne, C., Tay, H. and De Spiegelaere, W. (2020). The complex tie between macrophages and angiogenesis. Anatomia, histologia, embryologia 49, 585-596. doi:10.1111/ahe.12518. PMID:31774212
Eichmann, A. and Thomas, J. L. (2013). Molecular parallels between neural and vascular development. Cold Spring Harbor perspectives in medicine 3, a006551-a006551. doi:10.1101/cshperspect.a006551. PMID:23024177
Ellis-Hutchings, R. G., Settivari, R. S., McCoy, A. T. et al. (2017). Embryonic vascular disruption adverse outcomes: Linking high throughput signaling signatures with functional consequences. Reproductive toxicology (Elmsford, N.Y.) 70, 82-96. doi:10.1016/j.reprotox.2017.05.005. PMID:28527947
Eshkar-Oren, I., Krief, S., Ferrara, N. et al. (2015). Vascular patterning regulates interdigital cell death by a ros-mediated mechanism. Development (Cambridge, England) 142, 672-680. doi:10.1242/dev.120279. PMID:25617432
Fiorentino, M., Sapone, A., Senger, S. et al. (2016). Blood-brain barrier and intestinal epithelial barrier alterations in autism spectrum disorders. Molecular autism 7, 49-49. doi:10.1186/s13229-016-0110-z. PMID:27957319
Gerri, C., Marín-Juez, R., Marass, M. et al. (2017). Hif-1a regulates macrophage-endothelial interactions during blood vessel development in zebrafish. Nature communications 8, 15492-15492. doi:10.1038/ncomms15492. PMID:28524872
Hallene, K. L., Oby, E., Lee, B. J. et al. (2006). Prenatal exposure to thalidomide, altered vasculogenesis, and cns malformations. Neuroscience 142, 267-283. doi:10.1016/j.neuroscience.2006.06.017. PMID:16859833
Hogan, K. A., Ambler, C. A., Chapman, D. L. et al. (2004). The neural tube patterns vessels developmentally using the vegf signaling pathway. Development (Cambridge, England) 131, 1503-1513. doi:10.1242/dev.01039. PMID:14998923
Hootnick, D. R., DeSesso, J. M. and Vargesson, N. (2016). Congenital embryonic arterial and skeletal dysgeneses. Radiographics : a review publication of the Radiological Society of North America, Inc 36, 1257-1257. doi:10.1148/rg.2016150243. PMID:27399246
Hootnick, D. R., Vargesson, N. and Birch, J. (2017). Regarding a limb with pffd, fibular dimelia and mirror foot deformity. Journal of pediatric orthopedics. Part B 26, 589-589. doi:10.1097/BPB.0000000000000490. PMID:28945698
Huang, H. (2020). Pericyte-endothelial interactions in the retinal microvasculature. International journal of molecular sciences 21, doi:10.3390/ijms21197413. PMID:33049983
Inatsuki, S., Noguchi, T., Miyachi, H. et al. (2005). Tubulin-polymerization inhibitors derived from thalidomide. Bioorganic & medicinal chemistry letters 15, 321-325. doi:10.1016/j.bmcl.2004.10.072. PMID:15603947
Ingber, D., Fujita, T., Kishimoto, S. et al. (1990). Synthetic analogues of fumagillin that inhibit angiogenesis and suppress tumour growth. Nature 348, 555-557. doi:10.1038/348555a0. PMID:1701033
Jin, D., Zhu, D., Fang, Y. et al. (2017). Vegfa signaling regulates diverse artery/vein formation in vertebrate vasculatures. Journal of genetics and genomics = Yi chuan xue bao 44, 483-492. doi:10.1016/j.jgg.2017.07.005. PMID:29037991
Kizaki, M. and Hashimoto, Y. (2008). New tubulin polymerization inhibitor derived from thalidomide: Implications for anti-myeloma therapy. Current medicinal chemistry 15, 754-765. doi:10.2174/092986708783955473. PMID:18393844
Kleinstreuer, N. C., Judson, R. S., Reif, D. M. et al. (2011). Environmental impact on vascular development predicted by high-throughput screening. Environmental health perspectives 119, 1596-1603. doi:10.1289/ehp.1103412. PMID:21788198
Knudsen, T. B. and Kleinstreuer, N. C. (2011). Disruption of embryonic vascular development in predictive toxicology. Birth defects research. Part C, Embryo today : reviews 93, 312-323. doi:10.1002/bdrc.20223. PMID:22271680
Li, S., Hsu, C. W., Sakamuru, S. et al. (2018). Identification of angiogenesis inhibitors using a co-culture cell model in a high-content and high-throughput screening platform. SLAS technology 23, 217-225. doi:10.1177/2472630317729792. PMID:28922619
Li, W., Chen, J., Deng, M. et al. (2014). The zebrafish tie2 signaling controls tip cell behaviors and acts synergistically with vegf pathway in developmental angiogenesis. Acta biochimica et biophysica Sinica 46, 641-646. doi:10.1093/abbs/gmu055. PMID:25001479
Liu, H., Yang, Q., Radhakrishnan, K. et al. (2009). Role of vegf and tissue hypoxia in patterning of neural and vascular cells recruited to the embryonic heart. Developmental dynamics : an official publication of the American Association of Anatomists 238, 2760-2769. doi:10.1002/dvdy.22103. PMID:19842184
Maltepe, E., Schmidt, J. V., Baunoch, D. et al. (1997). Abnormal angiogenesis and responses to glucose and oxygen deprivation in mice lacking the protein arnt. Nature 386, 403-407. doi:10.1038/386403a0. PMID:9121557
Maltepe, E. and Simon, M. C. (1998). Oxygen, genes, and development: An analysis of the role of hypoxic gene regulation during murine vascular development. Journal of molecular medicine (Berlin, Germany) 76, 391-401. doi:10.1007/s001090050231. PMID:9625296
McCollum, C. W., Conde-Vancells, J., Hans, C. et al. (2017). Identification of vascular disruptor compounds by analysis in zebrafish embryos and mouse embryonic endothelial cells. Reproductive toxicology (Elmsford, N.Y.) 70, 60-69. doi:10.1016/j.reprotox.2016.11.005. PMID:27838387
Nimmagadda, S., Geetha Loganathan, P., Huang, R. et al. (2005). Bmp4 and noggin control embryonic blood vessel formation by antagonistic regulation of vegfr-2 (quek1) expression. Developmental biology 280, 100-110. doi:10.1016/j.ydbio.2005.01.005. PMID:15766751
Noguchi, T., Fujimoto, H., Sano, H. et al. (2005). Angiogenesis inhibitors derived from thalidomide. Bioorganic & medicinal chemistry letters 15, 5509-5513. doi:10.1016/j.bmcl.2005.08.086. PMID:16183272
Oladipupo, S., Hu, S., Kovalski, J. et al. (2011). Vegf is essential for hypoxia-inducible factor-mediated neovascularization but dispensable for endothelial sprouting. Proceedings of the National Academy of Sciences of the United States of America 108, 13264-13269. doi:10.1073/pnas.1101321108. PMID:21784979
Rashid, A., Kuppa, A., Kunwar, A. et al. (2015). Thalidomide (5hpp-33) suppresses microtubule dynamics and depolymerizes the microtubule network by binding at the vinblastine binding site on tubulin. Biochemistry 54, 2149-2159. doi:10.1021/bi501429j. PMID:25747795
Rutland, C. S., Jiang, K., Soff, G. A. et al. (2009). Maternal administration of anti-angiogenic agents, tnp-470 and angiostatin4.5, induces fetal microphthalmia. Molecular vision 15, 1260-1269. PMID:19572040
Saili, K. S., Zurlinden, T. J., Schwab, A. J. et al. (2017). Blood-brain barrier development: Systems modeling and predictive toxicology. Birth defects research 109, 1680-1710. doi:10.1002/bdr2.1180. PMID:29251840
Saili, K. S., Franzosa, J. A., Baker, N. C. et al. (2019). Systems modeling of developmental vascular toxicity. Current opinion in toxicology 15, 55-63. doi:10.1016/j.cotox.2019.04.004. PMID:32030360
Tal, T., Kilty, C., Smith, A. et al. (2017). Screening for angiogenic inhibitors in zebrafish to evaluate a predictive model for developmental vascular toxicity. Reproductive toxicology (Elmsford, N.Y.) 70, 70-81. doi:10.1016/j.reprotox.2016.12.004. PMID:28007540
Tal, T. L., McCollum, C. W., Harris, P. S. et al. (2014). Immediate and long-term consequences of vascular toxicity during zebrafish development. Reproductive toxicology (Elmsford, N.Y.) 48, 51-61. doi:10.1016/j.reprotox.2014.05.014. PMID:24907688
Therapontos, C., Erskine, L., Gardner, E. R. et al. (2009). Thalidomide induces limb defects by preventing angiogenic outgrowth during early limb formation. Proceedings of the National Academy of Sciences of the United States of America 106, 8573-8578. doi:10.1073/pnas.0901505106. PMID:19433787
Tran, T. C., Sneed, B., Haider, J. et al. (2007). Automated, quantitative screening assay for antiangiogenic compounds using transgenic zebrafish. Cancer research 67, 11386-11392. doi:10.1158/0008-5472.CAN-07-3126. PMID:18056466
Uwamori, H., Higuchi, T., Arai, K. et al. (2017). Integration of neurogenesis and angiogenesis models for constructing a neurovascular tissue. Scientific reports 7, 17349-17349. doi:10.1038/s41598-017-17411-0. PMID:29229920
Vargesson, N. (2003). Vascularization of the developing chick limb bud: Role of the tgfbeta signalling pathway. Journal of anatomy 202, 93-103. doi:10.1046/j.1469-7580.2003.00133.x. PMID:12587924
Vargesson, N. (2015). Thalidomide-induced teratogenesis: History and mechanisms. Birth defects research. Part C, Embryo today : reviews 105, 140-156. doi:10.1002/bdrc.21096. PMID:26043938
Vissapragada, R., Contreras, M. A., da Silva, C. G. et al. (2014). Bidirectional crosstalk between periventricular endothelial cells and neural progenitor cells promotes the formation of a neurovascular unit. Brain research 1565, 44425-44425. doi:10.1016/j.brainres.2014.03.018. PMID:24675025
Xia, M., Bi, K., Huang, R. et al. (2009). Identification of small molecule compounds that inhibit the hif-1 signaling pathway. Molecular cancer 8, 117-117. doi:10.1186/1476-4598-8-117. PMID:20003191
Yano, S., Matsumori, Y., Ikuta, K. et al. (2006). Current status and perspective of angiogenesis and antivascular therapeutic strategy: Non-small cell lung cancer. Int J Clin Oncol 11, 73-81. doi:10.1007/s10147-006-0568-3. PMID:16622742
Yeh, J. R., Mohan, R. and Crews, C. M. (2000). The antiangiogenic agent tnp-470 requires p53 and p21cip/waf for endothelial cell growth arrest. Proceedings of the National Academy of Sciences of the United States of America 97, 12782-12787. doi:10.1073/pnas.97.23.12782. PMID:11070090
Yozzo, K. L., Isales, G. M., Raftery, T. D. et al. (2013). High-content screening assay for identification of chemicals impacting cardiovascular function in zebrafish embryos. Environmental science & technology 47, 11302-11310. doi:10.1021/es403360y. PMID:24015875
Zurlinden, T. J., Saili, K. S., Baker, N. C. et al. (2020). A cross-platform approach to characterize and screen potential neurovascular unit toxicants. Reproductive toxicology (Elmsford, N.Y.) 96, 300-315. doi:10.1016/j.reprotox.2020.06.010. PMID:32590145